Regulator: RPL11
Type: protein
Organism: Homo sapiens
Identifier: P62913
Protein name: Large ribosomal subunit protein uL5

Targets:
1. RPL11 up-regulates TP73 by binding. PMID 25301064
2. RPL11 is a component of 60S cytosolic large ribosomal subunit (complex). PMID 25901680